Biotin biosynthesis in Marinobacter nauticus (strain ATCC 700491 / DSM 11845 / VT8) (Marinobacter aquaeolei)

Class: Cofactor biosynthesis

Member: 8-amino-7-oxononanoate synthase, gene bioF (Maqu_2755), UniProt A1U4B1, EC 2.3.1.47
  6-carboxyhexanoyl-[ACP] + L-alanine + H(+) = (8S)-8-amino-7-oxononanoate + holo-[ACP] + CO2 [RHEA:42288]
  Cofactors: pyridoxal 5'-phosphate
  Function: Catalyzes the decarboxylative condensation of pimeloyl-[acyl-carrier protein] and L-alanine to produce 8-amino-7-oxononanoate (AON), [acyl-carrier protein], and carbon dioxide.
  Evidence for the pathway: by sequence model

Sub-pathway: biotin from 7,8-diaminononanoate
Step 1 of 2: ATP-dependent dethiobiotin synthetase BioD, gene bioD (Maqu_2753), UniProt A1U4A9, EC 6.3.3.3
  (7R,8S)-7,8-diammoniononanoate + CO2 + ATP = (4R,5S)-dethiobiotin + ADP + phosphate + 3 H(+) [RHEA:15805]
  Cofactors: Mg(2+)
  Location: Cytoplasm
  Evidence for the pathway: by sequence model
Step 2 of 2: Biotin synthase, gene bioB (Maqu_2756), UniProt A1U4B2, EC 2.8.1.6
  (4R,5S)-dethiobiotin + (sulfur carrier)-SH + 2 reduced [2Fe-2S]-[ferredoxin] + 2 S-adenosyl-L-methionine = (sulfur carrier)-H + biotin + 2 5'-deoxyadenosine + 2 L-methionine + 2 oxidized [2Fe-2S]-[ferredoxin] [RHEA:22060]
  Cofactors: [4Fe-4S] cluster, [2Fe-2S] cluster
  Evidence for the pathway: by sequence model
